MNXR101148: Lysophospholipase L1 (2-acylglycerophosphoethanolamine, n-C12:0) (periplasm)

Reaction: glycerophosphatidylethanolamine (MNXM1364224) + H(+) (MNXM1) + dodecanoate (MNXM402) = PE(12:0/0:0) (MNXM32692) + H2O (WATER)
Mass and charge balanced.
Compounds:
- glycerophosphatidylethanolamine (MNXM1364224; chebi:52330), C5H14NO6P, charge 0, SMILES NCCOP(=O)(O)OCC(O)CO
- H(+) (MNXM1; mnx:PROTON), H, charge 1, SMILES [H+]
- dodecanoate (MNXM402; chebi:18262), C12H23O2, charge -1, SMILES CCCCCCCCCCCC(=O)[O-]
- PE(12:0/0:0) (MNXM32692; chebi:168574), C17H36NO7P, charge 0, SMILES CCCCCCCCCCCC(=O)OC[C@@H](O)COP(=O)(O)OCCN
- H2O (WATER; mnx:WATER), H2O, charge 0, SMILES [H]O[H]

The same reaction in each source database:
- BiGG LPLIPAL1E120pp (Lysophospholipase L1 (2-acylglycerophosphoethanolamine, n-C12:0) (periplasm)): Dodecanoate (n-C12:0) + Sn-Glycero-3-phosphoethanolamine + H+ = 1-Acyl-sn-glycero-3-phosphoethanolamine (n-C12:0) + H2O H2O
- VMH LPLIPAL1E120: Water + 1-Acyl-sn-glycero-3-phosphoethanolamine (n-C12:0) => h + laurate + sn-Glycero-3-phosphoethanolamine
